SH3PXD2A-AS1 (Homo sapiens): relations recorded in Comparative Toxicogenomics Database

SH3PXD2A-AS1 is affected by Lactic Acid [PMID 30851411]; S-(1,2-dichlorovinyl)-L-cysteine [PMID 35811015]; formaldehyde [PMID 27664576]; hydroquinone [PMID 31256213]; lipopolysaccharide [PMID 35811015]; sodium arsenite [PMID 34032870].